Regulator: L-homocysteine zwitterion
Type: small molecule
Organism: Homo sapiens
Identifier: CHEBI:58199

Targets:
- L-homocysteine zwitterion (small molecule) up-regulates the quantity of L-cystathionine dizwitterion (small molecule) as its precursor. PMID 23981774
- L-homocysteine zwitterion (small molecule) up-regulates the quantity of hydrosulfide (small molecule) as its precursor. PMID 19961860